Glyoxylate cycle in Bordetella parapertussis (strain 12822 / ATCC BAA-587 / NCTC 13253)

Class: Carbohydrate metabolism

Sub-pathway: (S)-malate from isocitrate
Step 2 of 2: Malate synthase G, gene glcB (BPP0096), UniProt Q7W294, EC 2.3.3.9
  glyoxylate + acetyl-CoA + H2O = (S)-malate + CoA + H(+) [RHEA:18181]
  Cofactors: Mg(2+)
  Location: Cytoplasm
  Function: Involved in the glycolate utilization. Catalyzes the condensation and subsequent hydrolysis of acetyl-coenzyme A (acetyl-CoA) and glyoxylate to form malate and CoA.
  Evidence for the pathway: by sequence model
